EC 1.2.1.29: aryl-aldehyde dehydrogenase

Reaction catalysed:
- an aromatic aldehyde + NAD(+) + H2O = an aromatic carboxylate + NADH + 2 H(+)
Comments:
- Oxidizes a number of aromatic aldehydes, but not aliphatic aldehydes.
Class: Oxidoreductases (EC 1.-.-.-) > Acting on the aldehyde or oxo group of donors (EC 1.2.-.-) > With NAD(+) or NADP(+) as acceptor (EC 1.2.1.-)
Rhea reactions: an aromatic aldehyde + NAD(+) + H2O = an aromatic carboxylate + NADH + 2 H(+) (RHEA:11804)
